alpha-amino acid:NAD+ oxidoreductase (deaminating)
KEGG reaction R00145

Equation
alpha-Amino acid + H2O + NAD+ <=> 2-Oxo acid + Ammonia + NADH + H+

Compounds
* H2O (C00001, H2O)
* NAD+ (C00003, C21H28N7O14P2)
* NADH (C00004, C21H29N7O14P2)
* Ammonia (C00014, NH3)
* H+ (C00080, H)
* 2-Oxo acid (C00161, C2HO3R)
* alpha-Amino acid (C05167, C2H4NO2R)

Substrate-product pairs
* NAD+ / NADH (RC00001)
* 2-Oxo acid / alpha-Amino acid (RC00025)

Enzymes
* alanine dehydrogenase (EC 1.4.1.1)
* glycine dehydrogenase (EC 1.4.1.10)
* 2,4-diaminopentanoate dehydrogenase (EC 1.4.1.12)
* lysine dehydrogenase (EC 1.4.1.15)
* tryptophan dehydrogenase (EC 1.4.1.19)
* glutamate dehydrogenase (NAD+) (EC 1.4.1.2)
* phenylalanine dehydrogenase (EC 1.4.1.20)
* glutamate dehydrogenase [NAD(P)+] (EC 1.4.1.3)
* glutamate dehydrogenase (NADP+) (EC 1.4.1.4)
* L-amino-acid dehydrogenase (EC 1.4.1.5)
* serine 2-dehydrogenase (EC 1.4.1.7)
* valine dehydrogenase (NADP+) (EC 1.4.1.8)
* leucine dehydrogenase (EC 1.4.1.9)

Comment
* general reaction, NADPH(see R00146)
